Caption: Target metabolic pathways involved in differential metabolites of rat myocardial samples. Red is the potential marker of the pathway involved in this study; Blue is not in the metabolites of this study.
Paper: Effect of acute high-intensity exercise on myocardium metabolic profiles in rat and human study via metabolomics approach. Lijun Wu, et al. Sci Rep. 2022;12:6791. PMC9042871, F8
Pathway figure: Effect of acute high-intensity exercise on myocardium metabolic profiles in rat and human study via metabolomics approach
